Human Microbiome in Development and Management of Head and Neck Squamous Cell Carcinoma
Role of Human Microbiome in Development and Management of Head and Neck Squamous Cell Carcinoma. Martin Palkovsky, et al. Cancers (Basel). 2025 Jul;17(13). PMC12249478, F1

F. nucleatum promotes cancerogenesis via interaction of LPS with TLR4 on epithelial cells, which leads to overexpression of cytokines and ROS via NF-κB signal pathway activation. Abbreviations: LPS—lipopolysaccharide, TLR4—Toll-like receptor 4, NF-κB—Nuclear factor kappa-light-chain-enhancer of activated B cells, TNF-α—tumor necrosis factor alpha, ROS—reactive oxygen species
